EC 2.3.1.39: [acyl-carrier-protein] S-malonyltransferase (BRENDA) (part 1 of 4)
Reaction: malonyl-CoA + an [acyl-carrier protein] = CoA + a malonyl-[acyl-carrier protein]
Class: Transferases > Acyltransferases > Transferring groups other than aminoacyl groups
Synonyms: EtMCAT, FabD, FabD2, HpMCAT, malonyl CoA-acyl carrier protein transacylase, malonyl coenzyme A-acyl carrier protein transacylase, malonyl coenzyme A:acyl carrier protein transacylase, malonyl transacylase, malonyl transferase, malonyl-CoA acyl carrier protein transacylase, malonyl-CoA-acyl carrier protein transacylase, malonyl-CoA:ACP transacylase, malonyl-CoA:AcpM transacylase, malonyl-CoA:acyl carrier protein transacylase, malonyl-CoA:acyl-carrier protein transacylase, malonyl-CoA–acyl carrier protein transacylase, malonyl-coenzyme A: acyl-carrier protein transacylase, malonyl-coenzyme A:ACP transacylase, malonyl-coenzymeA:acyl-carrier protein transacylase, malonyltransferase, [acyl-carrier-protein], MAT, MCAT, MCT, MdcH, More, mtFabD, SaMCAT, SpnMCAT, XoMCAT, [acyl carrier protein]malonyltransferase
BRENDA pathways: lipid metabolism
KEGG pathways: Fatty acid biosynthesis
MetaCyc pathways: 6-methoxymellein biosynthesis; bryostatin biosynthesis; fatty acid biosynthesis initiation (mitochondria); fatty acid biosynthesis initiation (plant mitochondria); fatty acid biosynthesis initiation (type II); mupirocin biosynthesis; mycobactin biosynthesis; pederin biosynthesis; superpathway of fatty acid biosynthesis initiation

Protein in Escherichia coli: studied in [Vagelos 1973, Prescott 1972, Williamson 1966, Alberts 1969, Joshi 1972, Ruch 1973a, Ruch 1973b, Verwoert 1992, Magnuson 1992, Guerra 1986, Szafranska 2002, Dreier 2001, Taguchi 1999, Kutchma 1999, Serre 1995, Verwoert 1994, Oefner 2006, Misra 2009, Zhang 2012, Marcella 2017]; fabD (P0AAI9) [Marcella 2018]
Reaction and mechanism in Escherichia coli: malonyl-CoA + an [acyl-carrier protein] = CoA + a malonyl-[acyl-carrier protein] (mechanism, formation of a malonyl-enzyme intermediate) [Vagelos 1973, Prescott 1972, Joshi 1972, Ruch 1973a]; malonyl-CoA + an [acyl-carrier protein] = CoA + a malonyl-[acyl-carrier protein] (isolation and characterization of an enzyme-intermediate) [Ruch 1973a, Ruch 1973b]; malonyl-CoA + an [acyl-carrier protein] = CoA + a malonyl-[acyl-carrier protein] (the catalytic malonyl transferase activity is intrinsic to an individual acyl carrier protein. An arginine/lysine in loop II and an arginine/glutamine in helix III are the catalytic residues for transferase function. The hydrogen bonding properties of these residues are indespensible for the transferase reaction) [Misra 2009]
Natural substrates and products in Escherichia coli: malonyl-CoA + acyl-carrier protein -> CoA + malonyl-acyl-carrier protein (initial reaction in de novo fatty acid synthesis, part of non-associated fatty acid synthase system of plants and prokaryotes) [Prescott 1972]; malonyl-CoA + acyl-carrier protein <=> CoA + malonyl-acyl-carrier protein (initial reaction in de novo fatty acid synthesis, part of non-associated fatty acid synthase system of plants and prokaryotes) [Williamson 1966]; malonyl-CoA + an [acyl-carrier protein] -> CoA + a malonyl-[acyl-carrier protein] [Marcella 2017, Marcella 2018]; malonyl-CoA + an [acyl-carrier protein] -> CoA + a malonyl-[acyl-carrier protein] (the wild type enzyme is highly specific for malonyl-CoA) [Marcella 2017]
Substrates and products in Escherichia coli: malonyl-CoA + acyl-carrier protein -> CoA + malonyl-[acyl-carrier protein] (acetyl-CoA cannot replace malonyl-CoA) [Vagelos 1973, Prescott 1972, Alberts 1969, Joshi 1972, Ruch 1973b, Guerra 1986]; malonyl-CoA + N-(N-acetyl-beta-alanyl)cysteamine -> CoA + N-(N-acetyl-beta-alanyl)-S-malonylcysteamine [Vagelos 1973, Joshi 1972]; malonyl-CoA + N-acetylcysteamine -> CoA + N-acetyl-S-malonylcysteamine [Vagelos 1973, Joshi 1972, Dreier 2001]; malonyl-CoA + pantetheine -> malonyl-pantetheine + CoA [Vagelos 1973, Prescott 1972, Alberts 1969, Joshi 1972]; malonyl-CoA + acyl-carrier protein -> CoA + malonyl-[acyl-carrier protein] (characterization of acyl-carrier protein) [Prescott 1972, Kutchma 1999]; malonyl-CoA + acyl-carrier protein -> CoA + malonyl-[acyl-carrier protein] (via stable covalent malonyl-enzyme intermediate) [Prescott 1972, Guerra 1986]; malonyl-pantetheine + acyl-carrier protein -> pantetheine + malonyl-[acyl-carrier protein] [Prescott 1972, Alberts 1969]; malonyl-CoA + acyl-carrier protein <=> CoA + malonyl-[acyl-carrier protein] [Williamson 1966]; malonyl-CoA + acyl-carrier protein -> CoA + malonyl-[acyl-carrier protein] (the enzyme is very specific for the malonyl group) [Alberts 1969, Joshi 1972]; mercaptoethanol is inactive as a substitute for acyl-carrier-protein [Alberts 1969]; malonyl-CoA + acyl-carrier protein -> CoA + malonyl-[acyl-carrier protein] [Ruch 1973a, Verwoert 1992, Szafranska 2002, Dreier 2001, Misra 2009]; malonyl-CoA + acyl-carrier protein -> CoA + malonyl-[acyl-carrier protein] (participation of a malonyl-enzyme intermediate in the reaction) [Ruch 1973b]; 2-butenoyl-CoA + an [acyl-carrier protein] -> CoA + 2-butenoyl-[acyl carrier protein] (the reaction is catalyzed by mutant enzyme R117A) [Marcella 2017]; 2-hydroxybutyryl-CoA + an [acyl-carrier protein] -> CoA + 2-hydroxybutyryl-[acyl carrier protein] (the reaction is catalyzed by mutant enzyme R117A) [Marcella 2017]; acetoacetyl-CoA + an [acyl-carrier protein] -> CoA + acetoacetyl-[acyl carrier protein] (the reaction is catalyzed by the wild type enzyme (very weak activity) and mutant enzyme R117A) [Marcella 2017]; acetoacetyl-CoA + an [acyl-carrier protein] -> CoA + an acetoacetyl-[acyl-carrier protein] [Marcella 2017]; acetyl-CoA + an [acyl-carrier protein] -> CoA + an acetyl-[acyl-carrier protein] (activity with mutant enzyme R117A, no activity with wild-type enzyme) [Marcella 2017]; acetyl-CoA + an [acyl-carrier protein] -> CoA + acetyl-[acyl carrier protein] (the reaction is catalyzed by mutant enzyme R117A) [Marcella 2017]
Substrates and products in Escherichia coli: butyryl-CoA + an [acyl-carrier protein] -> CoA + butyryl-[acyl carrier protein] (the reaction is catalyzed by mutant enzyme R117A) [Marcella 2017]; isobutyryl-CoA + an [acyl-carrier protein] -> CoA + isobutyryl-[acyl carrier protein] (the reaction is catalyzed by mutant enzyme R117A) [Marcella 2017]; isovaleryl-CoA + an [acyl-carrier protein] -> CoA + isovaleryl-[acyl carrier protein] (the reaction is catalyzed by mutant enzyme R117A) [Marcella 2017]; malonyl-CoA + an [acyl-carrier protein] -> CoA + a malonyl-[acyl-carrier protein] (the reaction is catalyzed by the wild type enzyme and mutant enzyme R117A) [Marcella 2017]; methylmalonyl-CoA + an [acyl-carrier protein] -> CoA + methylmalonyl-[acyl-carrier protein] [Marcella 2017]; methylmalonyl-CoA + an [acyl-carrier protein] -> CoA + methylmalonyl-[acyl carrier protein] (the reaction is catalyzed by the wild type enzyme (low activity) and mutant enzyme R117A) [Marcella 2017]; the wild type enzyme shows no activity with acetyl-CoA, propionyl-CoA, succinyl-CoA, butyryl-CoA, 2-butenoyl-CoA, 2-hydroxybutyryl-CoA, isobutyryl-CoA, and isovaleryl-CoA [Marcella 2017]; propionyl-CoA + an [acyl-carrier protein] -> CoA + propionyl-[acyl carrier protein] (the reaction is catalyzed by mutant enzyme R117A) [Marcella 2017]; succinyl-CoA + an [acyl-carrier protein] -> CoA + succinyl-[acyl carrier protein] (the reaction is catalyzed by mutant enzyme R117A) [Marcella 2017]
Activators (+) in Escherichia coli: dithiothreitol (stimulates) [Prescott 1972]
Inhibitors (-) in Escherichia coli: acetyl-CoA (competitive to malonyl-CoA) [Vagelos 1973, Joshi 1972]; iodoacetamide (malonyl-CoA protects; pH-dependent) [Vagelos 1973, Ruch 1973a]; iodoacetate [Vagelos 1973]; p-chloromercuribenzoate (pH-independent) [Vagelos 1973]; phenylmethanesulfonyl fluoride (malonyl-CoA protects) [Vagelos 1973]; no inhibition by sulfhydryl inhibitors [Prescott 1972]; p-chloromercuribenzoate (strong) [Prescott 1972]; phenylmethanesulfonyl fluoride [Prescott 1972, Joshi 1972, Ruch 1973a, Szafranska 2002]; iodoacetamide [Williamson 1966]; iodoacetamide (59% inhibition at 0.1 mM) [Alberts 1969]; N-ethylmaleimide (79% inhibition at 0.1 mM) [Alberts 1969]; sulfhydryl compounds [Alberts 1969]; CoA [Joshi 1972]; p-toluenesulfonyl fluoride (strong inhibitor) [Joshi 1972]; apparently homogeneous enzyme not inhibited by sulfhydryl agents, N-ethylmaleimide and iodoacetamide, highly purified enzyme stimulated by dithiothreitol [Ruch 1973a]; N-ethylmaleimide (malonyl-CoA protects; pH-dependent inhibition of purified enzyme) [Ruch 1973a]; sulfhydryl compounds (purified enzyme) [Ruch 1973a]; inhibition of malonyl-enzyme intermediate formation by p-chloromercuribenzoate, reversible by 2-mercaptoethanol, prevented by preincubation with malonyl-CoA; inhibition of malonyl-enzyme intermediate formation by phenylmethanesulfonyl fluoride, malonyl-CoA protects; pH-dependent inhibition of malonyl-enzyme intermediate formation by N-ethylmaleimide [Ruch 1973b]; pH-dependent inhibition of malonyl-enzyme intermediate formation by N-ethylmaleimide [Guerra 1986]; N-ethylmaleimide [Guerra 1986]; acetyl-CoA [Marcella 2018]
KM in Escherichia coli: 0.25 mM for malonyl-CoA (reaction with E. coli acyl-carrier-protein) [Szafranska 2002]; 0.351 mM for acyl-carrier protein (reaction with E. coli acyl-carrier-protein) [Szafranska 2002]; 0.011 mM for malonyl-CoA (wild-type and mutant) [Verwoert 1994]; 0.049 mM for malonyl-CoA (acyl carrier protein mutant Q66R, pH 7.5, 25°C) [Misra 2009]; 0.049 mM for malonyl-CoA (wild-type acyl carrier protein, pH 7.5, 25°C) [Misra 2009]; 0.011 mM for an [acyl-carrier protein] (mutant enzyme R117A, with methylmalonyl-CoA as cosubstrate, pH and temperature not specified in the publication) [Marcella 2017]; 0.02 mM for an [acyl-carrier protein] (wild type enzyme, with methylmalonyl-CoA as cosubstrate, pH and temperature not specified in the publication) [Marcella 2017]; 0.03 mM for an [acyl-carrier protein] (mutant enzyme R117A, with acetoacetyl-CoA as cosubstrate, pH and temperature not specified in the publication) [Marcella 2017]; 0.03 mM for an [acyl-carrier protein] (mutant enzyme R117A, with malonyl-CoA as cosubstrate, pH and temperature not specified in the publication) [Marcella 2017]; 0.04 mM for an [acyl-carrier protein] (mutant enzyme R117A, with acetyl-CoA as cosubstrate, pH and temperature not specified in the publication) [Marcella 2017]; 0.04 mM for an [acyl-carrier protein] (wild type enzyme, with malonyl-CoA as cosubstrate, pH and temperature not specified in the publication) [Marcella 2017]; 0.06 mM for malonyl-CoA (wild type enzyme, pH and temperature not specified in the publication) [Marcella 2017]; 0.06 mM for malonyl-CoA (wild-type enzyme, pH and temperature not specified in the publication) [Marcella 2017]; 0.08 mM for malonyl-CoA (mutant enzyme R117A, pH and temperature not specified in the publication) [Marcella 2017]; 0.11 mM for acetoacetyl-CoA (mutant enzyme R117A, pH and temperature not specified in the publication) [Marcella 2017]; 0.2 mM for acetyl-CoA (mutant enzyme R117A, pH and temperature not specified in the publication) [Marcella 2017]; 0.33 mM for methylmalonyl-CoA (mutant enzyme R117A, pH and temperature not specified in the publication) [Marcella 2017]; 0.58 mM for methylmalonyl-CoA (wild type enzyme, pH and temperature not specified in the publication) [Marcella 2017]; 0.58 mM for methylmalonyl-CoA (wild-type enzyme, pH and temperature not specified in the publication) [Marcella 2017]
kcat in Escherichia coli: 1580 s-1 for malonyl CoA (reaction with E. coli acyl-carrier-protein) [Szafranska 2002]; 0.00047 s-1 for malonyl-CoA (wild-type acyl carrier protein, pH 7.5, 25°C) [Misra 2009]; 0.0015 s-1 for malonyl-CoA (acyl carrier protein mutant Q66R, pH 7.5, 25°C) [Misra 2009]; 0.029 s-1 for acetyl-CoA (mutant enzyme R117A, pH and temperature not specified in the publication) [Marcella 2017]; 0.041 s-1 for acetoacetyl-CoA (mutant enzyme R117A, pH and temperature not specified in the publication) [Marcella 2017]; 5 s-1 for methylmalonyl-CoA (mutant enzyme R117A, pH and temperature not specified in the publication) [Marcella 2017]; 8.5 s-1 for malonyl-CoA (mutant enzyme R117A, pH and temperature not specified in the publication) [Marcella 2017]; 1000 s-1 for methylmalonyl-CoA (wild type enzyme, pH and temperature not specified in the publication) [Marcella 2017]; 1000 s-1 for methylmalonyl-CoA (wild-type enzyme, pH and temperature not specified in the publication) [Marcella 2017]; 2100 s-1 for malonyl-CoA (wild type enzyme, pH and temperature not specified in the publication) [Marcella 2017]; 2100 s-1 for malonyl-CoA (wild-type enzyme, pH and temperature not specified in the publication) [Marcella 2017]
kcat/KM in Escherichia coli: 0.0095 mM-1 s-1 for malonyl-CoA (wild-type acyl carrier protein, pH 7.5, 25°C) [Misra 2009]; 0.03 mM-1 s-1 for malonyl-CoA (acyl carrier protein mutant Q66R, pH 7.5, 25°C) [Misra 2009]
Specific activity in Escherichia coli: 2.3 µmol/min/mg [Williamson 1966]; 7.04 µmol/min/mg [Alberts 1969]; 1851 µmol/min/mg (purified enzyme) [Ruch 1973a]; in LA2-89 and JM101 transformants [Verwoert 1992]; 0.041 µmol/min/mg (strain LA2-89) [Verwoert 1992]; 1.5 µmol/min/mg (strain JM101) [Verwoert 1992]; 0.001 µmol/min/mg (mutant enzyme R117A with isovaleryl-CoA as substrate, pH and temperature not specified in the publication) [Marcella 2017]; 0.0016 µmol/min/mg (substrate: acetoacetyl-CoA, wild-type enzyme, pH and temperature not specified in the publication) [Marcella 2017]; 0.0016 µmol/min/mg (wild type enzyme with acetoacetyl-CoA as substrate, pH and temperature not specified in the publication) [Marcella 2017]; 0.0037 µmol/min/mg (mutant enzyme R117A with isobutyryl-CoA as substrate, pH and temperature not specified in the publication) [Marcella 2017]; 0.005 µmol/min/mg (mutant enzyme R117A with 2-hydroxybutyryl-CoA as substrate, pH and temperature not specified in the publication) [Marcella 2017]; 0.0054 µmol/min/mg (mutant enzyme R117A with 2-butenoyl-CoA as substrate, pH and temperature not specified in the publication) [Marcella 2017]; 0.011 µmol/min/mg (mutant enzyme R117A with butyryl-CoA as substrate, pH and temperature not specified in the publication) [Marcella 2017]; 0.016 µmol/min/mg (mutant enzyme R117A with succinyl-CoA as substrate, pH and temperature not specified in the publication) [Marcella 2017]; 0.052 µmol/min/mg (mutant enzyme R117A with propionyl-CoA as substrate, pH and temperature not specified in the publication) [Marcella 2017]; 0.06 µmol/min/mg (mutant enzyme R117A with acetoacetyl-CoA as substrate, pH and temperature not specified in the publication) [Marcella 2017]; 0.06 µmol/min/mg (substrate: acetoacetyl-CoA, mutant enzyme R117A, pH and temperature not specified in the publication) [Marcella 2017]; 0.12 µmol/min/mg (mutant enzyme R117A with acetyl-CoA as substrate, pH and temperature not specified in the publication) [Marcella 2017]; 0.12 µmol/min/mg (substrate: acetyl-CoA, mutant enzyme R117A, pH and temperature not specified in the publication) [Marcella 2017]; 3.2 µmol/min/mg (mutant enzyme R117A with methylmalonyl-CoA as substrate, pH and temperature not specified in the publication) [Marcella 2017]; 3.2 µmol/min/mg (substrate: methylmalonyl-CoA, mutant enzyme R117A, pH and temperature not specified in the publication) [Marcella 2017]; 13 µmol/min/mg (mutant enzyme R117A with malonyl-CoA as substrate, pH and temperature not specified in the publication) [Marcella 2017]
Specific activity in Escherichia coli: 13 µmol/min/mg (substrate: malonyl-CoA, mutant enzyme R117A, pH and temperature not specified in the publication) [Marcella 2017]; 270 µmol/min/mg (substrate: methylmalonyl-CoA, wild-type enzyme, pH and temperature not specified in the publication) [Marcella 2017]; 270 µmol/min/mg (wild type enzyme with methylmalonyl-CoA as substrate, pH and temperature not specified in the publication) [Marcella 2017]; 4100 µmol/min/mg (substrate: malonyl-CoA, wild-type enzyme, pH and temperature not specified in the publication) [Marcella 2017]; 4100 µmol/min/mg (wild type enzyme with malonyl-CoA as substrate, pH and temperature not specified in the publication) [Marcella 2017]
Function in Escherichia coli: malfunction (the effect of overexpressing four different malonyl transacylases on fatty acid production is evaluated in an Escherichia coli fatty acid overproducing strain ML103(pXZ18). The strain carrying an acyl-ACP TE gene and a fabD gene from Escherichia coli, Streptomyces avermitilis MA-4680, or Streptomyces coelicolor A3 produce more free fatty acid than the control strain, whereas the strain carrying an acyl-ACP TE gene and a fabD gene from Clostridium acetobutylicum ATCC 824 produce similar quantity of free fatty acid as the control strain) [Zhang 2012]
Localisation in Escherichia coli: cytoplasm [Alberts 1969]
Variants in Escherichia coli: K61A (complete loss of the malonyl transferase activities) [Misra 2009]; Q66A (complete loss of the malonyl transferase activities) [Misra 2009]; Q66G (complete loss of the malonyl transferase activities) [Misra 2009]; Q66R (increase in the malonyl transferase activities) [Misra 2009]; R117A (the variant synthesizes acetyl-[acyl carrier protein], succinyl-[acyl carrier protein], isobutyryl-[acyl carrier protein], 2-butenoyl-[acyl carrier protein], and beta-hydroxybutyryl-[acyl carrier protein] among others from holo-acyl carrier protein and the corresponding acyl-CoAs) [Marcella 2017]; R117A (unlike the wild-type enzyme that is highly specific for malonyl-CoA to produce malonyl-[acyl-carrier protein] (ACP), the R117A variant synthesizes acetyl-ACP, succinyl-ACP, isobutyryl-ACP, 2-butenoyl-ACP, and beta-hydroxybutyryl-ACP among others from holo-ACP and the corresponding acyl-CoAs with specific activities from 3.7 to 120 nmol/min*mg) [Marcella 2017]; H91A/S92A (inactive) [Marcella 2018]
Subunits in Escherichia coli: monomer (1 * 35000, SDS-PAGE, alkylated: 1 * 35500, SDS-PAGE, native: 1 * 36500, SDS-PAGE) [Vagelos 1973, Ruch 1973a]; vertebrates, yeast and Mycobacteria fatty acid synthetases contain all individual activities on one or two multifunctional polypeptide chains, plant, Escherichia coli and other prokaryotic fatty acid synthases are non-associated systems of individual enzymes [Vagelos 1973]; x * 35000, SDS-PAGE [Joshi 1972]; x * 30000, SDS-PAGE [Marcella 2018]
Molecular weight in Escherichia coli: 35000 Da (1 * 35000, SDS-PAGE, alkylated: 1 * 35500, SDS-PAGE, native: 1 * 36500, SDS-PAGE) [Vagelos 1973, Ruch 1973a]; 35500 Da (1 * 35000, SDS-PAGE, alkylated: 1 * 35500, SDS-PAGE, native: 1 * 36500, SDS-PAGE) [Vagelos 1973, Ruch 1973a]; 36500 Da (1 * 35000, SDS-PAGE, alkylated: 1 * 35500, SDS-PAGE, native: 1 * 36500, SDS-PAGE) [Vagelos 1973, Ruch 1973a]; 36660 Da (carboxymethylated enzyme: sedimentation equilibrium centrifugation) [Vagelos 1973, Ruch 1973a]; 35000 Da (x * 35000, SDS-PAGE) [Joshi 1972]; 37000 Da (gel filtration) [Ruch 1973a]; 27000 Da (polypeptide encoded by the fabD89 allele, Western immunoblot analysis with antiserum raised against wild-type E. coli enzyme) [Verwoert 1992]; 32000 Da [Verwoert 1992]; 32300 Da (from amino acid sequence) [Magnuson 1992]; 32000 [Serre 1995]; 27000 Da (polypeptide encoded by the fabD89 allele which contains an amber mutation at codon position 257, enzymatically inactive) [Verwoert 1994]
pH optimum in Escherichia coli: 6.5-8.5 [Vagelos 1973, Ruch 1973a]; 6-7 [Williamson 1966]; 6.5 [Alberts 1969, Szafranska 2002]; 6-7.5 (for the malonyl-enzyme intermediate formation. The enzyme accepts malonyl groups from either malonyl-CoA or malonyl-acyl-carrier-protein to form the enzyme-intermediate, the malonyl group of the intermediate can be transferred to both CoA and acyl-carrier-protein) [Ruch 1973b]; 8.1 (assay at) [Verwoert 1992]
pH range in Escherichia coli: 5-10 (about half-maximal activity at pH 5.0, about 80% of maximal activity at pH 10.0) [Ruch 1973a]
Temperature optimum in Escherichia coli: 38 °C [Williamson 1966]; 30 °C (assay at) [Alberts 1969, Szafranska 2002]; 25 °C (assay at) [Ruch 1973a, Ruch 1973b, Verwoert 1992, Dreier 2001]
pH stability in Escherichia coli: of malonyl-enzyme intermediate [Ruch 1973b]
Thermal stability in Escherichia coli: 50 °C (1 h stable) [Williamson 1966]; 60 °C (stable for at least 40 min) [Williamson 1966]; 80 °C (20% loss of activity after 20 min) [Williamson 1966, Alberts 1969]; 100 °C (t1/2: 15 min) [Williamson 1966]; the enzyme is quite stable to heat [Alberts 1969]; 50 °C [Guerra 1986]; 42 °C (strain LA2-89 carrying the fabD89 allele which contains an amber mutation at codon position 257: the enzyme activity is almost completely inactivated by pre-incubation of the extract at this temperature) [Verwoert 1994]
Stability in Escherichia coli: salt concentrations above 0.1 M inactivate [Vagelos 1973]; dithiothreitol stabilizes [Ruch 1973a]
Storage in Escherichia coli: -10°C, several weeks [Williamson 1966]; -20°C, 2-4 months [Alberts 1969]
Crystal structure in Escherichia coli: mapping the active site of Escherichia coli malonyl-CoA-acyl carrier protein transacylase by protein crystallography [Oefner 2006]
Cloning in Escherichia coli: cloning, nucleotide sequence and expression of the fabD-gene in an appropriate Escherichia coli expression vector [Verwoert 1992, Magnuson 1992]; effects of overexpression on the fatty acid composition of the membrane phospholipids of Escherichia coli [Magnuson 1992]; cloning and nucleotide sequence analysis of the enzyme gene, overexpression of fabD89 gene in Escherichia coli [Verwoert 1994]
Purification in Escherichia coli: DEAE-cellulose and DEAE-Sephadex chromatography [Prescott 1972]; using streptomycin sulfate, column chromatography on DEAE-cellulose, ammonium sulfate fractionation, chromatography on Sephadex G-100 I column, DEAE-Sephadex column and Sephadex G-100 II column [Alberts 1969]; chromatography on DEAE-cellulose, Sephadex G-100, Sephadex G-75, DEAE-Sephadex, and preparative polyacrylamide gel electrophoresis [Ruch 1973a]
Names used in Escherichia coli: in vertebrates, yeast and mycobacteria malonyl transferase activity is a domain of the multifunctional polypeptide chains of fatty acid synthase EC 2.3.1.85 and EC 2.3.1.86 [Vagelos 1973]; FabD [Oefner 2006, Zhang 2012, Marcella 2017, Marcella 2018]; malonyl-CoAacyl carrier protein transacylase [Oefner 2006]; malonyl-CoA:acyl carrier protein transacylase [Zhang 2012]; MCT [Zhang 2012]; malonyl-CoA/holo-ACP transacylase [Marcella 2017]; malonyl-coenzyme A (CoA)/holo-ACP transacylase [Marcella 2017]; malonyl-CoA/ACP transacylase [Marcella 2018]; malonyl-coenzyme A-holo-acyl-carrier protein transacylase [Marcella 2018]

Protein in Streptomyces coelicolor: studied in [Szafranska 2002, Dreier 2001, Koppisch 2003, Kumar 2003, Arthur 2006, Arthur 2009, Zhang 2012]; gene fabD [Keatinge-Clay 2003]
Reaction and mechanism in Streptomyces coelicolor: malonyl-CoA + an [acyl-carrier protein] = CoA + a malonyl-[acyl-carrier protein] (mechanism, kinetic studies) [Szafranska 2002]; malonyl-CoA + an [acyl-carrier protein] = CoA + a malonyl-[acyl-carrier protein] (putative active site structure and involved catalytic residues) [Koppisch 2003]; malonyl-CoA + an [acyl-carrier protein] = CoA + a malonyl-[acyl-carrier protein] (catalytic mechanism, [acyl-carrier protein] binding site, residues Phe200 and Met126 are involved) [Keatinge-Clay 2003]
Natural substrates and products in Streptomyces coelicolor: malonyl-CoA + [acyl-carrier protein] -> CoA + malonyl-[acyl-carrier protein] (enzyme provides acyl-ACP thioesters for the biosynthesis of aromatic polyketides, overview, and thus is the primary gatekeeper of substrate specificity in type II polyketide synthase) [Koppisch 2003]; malonyl-CoA + [acyl-carrier protein] -> CoA + malonyl-[acyl-carrier protein] [Kumar 2003]; malonyl-CoA + [acyl-carrier protein] -> CoA + malonyl-[acyl-carrier protein] (enzyme is involved in both fatty acid and polyketide synthesis pathways) [Keatinge-Clay 2003]
Substrates and products in Streptomyces coelicolor: malonyl-CoA + acyl-carrier protein -> CoA + malonyl-[acyl-carrier protein] [Szafranska 2002, Dreier 2001]; malonyl-CoA + N-acetylcysteamine -> CoA + N-acetyl-S-malonylcysteamine (in the presence of high N-acetylcysteamine concentrations the forward reaction can be driven to completion) [Dreier 2001]; malonyl-CoA + [acyl-carrier protein] -> CoA + malonyl-[acyl-carrier protein] (the active site is rigorously ordered around the acyl-thioester moiety of the acyl-CoA to facilitate rapid and efficient transacylation to an ACP) [Koppisch 2003]; malonyl-CoA + [acyl-carrier protein] -> CoA + malonyl-[acyl-carrier protein] (enzyme is active with a type II [acyl-carrier protein] from a recombinant modular polyketid synthase with inactivated acyl transferase domain, overview) [Kumar 2003]; malonyl-CoA + [acyl-carrier protein] -> CoA + malonyl-[acyl-carrier protein] [Keatinge-Clay 2003]; malonyl-CoA + acyl-carrier protein -> CoA + malonyl-[acyl-carrier protein] (Streptomyces coelicolor actinorhodin polyketide synthase acyl carrier protein can catalyze transfer of malonate to type II Streptomyces coelicolor fatty acid synthase and other polyketide synthase acyl carrier protein in vitro) [Arthur 2006]
Inhibitors (-) in Streptomyces coelicolor: phenylmethanesulfonyl fluoride [Szafranska 2002]
KM in Streptomyces coelicolor: 0.06 mM for malonyl-CoA (hexahistidine-tagged fusion protein, reaction with Streptomyces coelicolor acyl-carrier-protein) [Szafranska 2002]; 0.073 mM for acyl-carrier protein (hexahistidine-tagged fusion protein, reaction with Streptomyces coelicolor acyl-carrier-protein) [Szafranska 2002]; 0.327 mM for malonyl-CoA (hexahistidine-tagged fusion protein, reaction with E. coli acyl-carrier-protein) [Szafranska 2002]; 0.776 mM for acyl-carrier protein (reaction with E. coli acyl-carrier-protein) [Szafranska 2002]; the Km for N-acetylcysteamine is significantly higher than for an acyl-carrier-protein [Dreier 2001]; 0.0208 mM for malonyl-CoA (wild-type enzyme) [Dreier 2001]; 0.0239 mM for malonyl-CoA (S97A mutant) [Dreier 2001]; 0.015 mM for malonyl-CoA (pH 6.8, recombinant mutant M137L) [Koppisch 2003]; 0.019 mM for malonyl-CoA (pH 6.8, recombinant wild-type enzyme) [Koppisch 2003]; 0.023 mM for malonyl-CoA (pH 6.8, recombinant mutant M126I) [Koppisch 2003]; 0.032 mM for malonyl-CoA (pH 6.8, recombinant mutant V98Q) [Koppisch 2003]; 0.034 mM for malonyl-CoA (pH 6.8, recombinant mutant A197D) [Koppisch 2003]; 0.05 mM for malonyl-CoA (pH 6.8, recombinant mutant F200S) [Koppisch 2003]; 0.06 mM for malonyl-CoA (pH 6.8, recombinant mutants G198Y and G198A) [Koppisch 2003]; 0.075 mM for [acyl-carrier protein] (pH 6.8, recombinant mutant F200Y) [Koppisch 2003]; 0.083 mM for malonyl-CoA (pH 6.8, recombinant mutant F200A) [Koppisch 2003]; 0.095 mM for malonyl-CoA (pH 6.8, recombinant mutant F200Y) [Koppisch 2003]; 0.1 mM for [acyl-carrier protein] (pH 6.8, recombinant mutants M137L and F200S) [Koppisch 2003]; 0.12 mM for [acyl-carrier protein] (pH 6.8, recombinant wild-type enzyme and mutant V98Q) [Koppisch 2003]; 0.13 mM for [acyl-carrier protein] (pH 6.8, recombinant mutants A197D and G198Y) [Koppisch 2003]; 0.15 mM for malonyl-CoA (pH 6.8, recombinant mutant R122A) [Koppisch 2003]; 0.15 mM for [acyl-carrier protein] (pH 6.8, recombinant mutants M126I and G198A) [Koppisch 2003]; 0.2 mM for malonyl-CoA (pH 6.8, recombinant mutant Q9A) [Koppisch 2003]; 0.24 mM for [acyl-carrier protein] (pH 6.8, recombinant mutant F200A) [Koppisch 2003]; 0.4 mM for malonyl-CoA (pH 6.8, recombinant mutant T57V) [Koppisch 2003]; 0.57 mM for [acyl-carrier protein] (pH 6.8, recombinant mutant T57V) [Koppisch 2003]; 0.7 mM for malonyl-CoA (pH 6.8, recombinant mutant R122K) [Koppisch 2003]; 0.92 mM for [acyl-carrier protein] (pH 6.8, recombinant mutant Q9A) [Koppisch 2003]
KM in Streptomyces coelicolor: 1.1 mM for [acyl-carrier protein] (pH 6.8, recombinant mutant R122A) [Koppisch 2003]; 3.5 mM for [acyl-carrier protein] (pH 6.8, recombinant mutant R122K) [Koppisch 2003]
kcat in Streptomyces coelicolor: 420 s-1 for malonyl CoA (hexahistidine-tagged fusion protein, reaction with E. coli acyl-carrier-protein) [Szafranska 2002]; 450 s-1 for malonyl CoA (hexahistidine-tagged fusion protein, reaction with Streptomyces coelicolor acyl-carrier-protein) [Szafranska 2002]; 0.000933 s-1 for N-acetylcysteamine (S97A mutant) [Dreier 2001]; 0.00683 s-1 for N-acetylcysteamine (N-acetylcysteamine as acceptor thiol, wild-type enzyme) [Dreier 2001]; 0.15 s-1 for malonyl-CoA (pH 6.8, recombinant mutant F200S) [Koppisch 2003]; 0.3 s-1 for malonyl-CoA (pH 6.8, recombinant mutant M137L) [Koppisch 2003]; 0.35 s-1 for malonyl-CoA (pH 6.8, recombinant mutant R122A) [Koppisch 2003]; 0.4 s-1 for malonyl-CoA (pH 6.8, recombinant mutants G198Y) [Koppisch 2003]; 0.7 s-1 for malonyl-CoA (pH 6.8, recombinant mutant Q9A) [Koppisch 2003]; 0.94 s-1 for malonyl-CoA (pH 6.8, recombinant mutant F200A) [Koppisch 2003]; 3-6 s-1 for malonyl-CoA (pH 6.8, recombinant mutant F200Y) [Koppisch 2003]; 3 s-1 for malonyl-CoA (pH 6.8, recombinant mutant M126I) [Koppisch 2003]; 11 s-1 for malonyl-CoA (pH 6.8, recombinant mutant R122K) [Koppisch 2003]; 12 s-1 for malonyl-CoA (pH 6.8, recombinant mutants G198A) [Koppisch 2003]; 25 s-1 for malonyl-CoA (pH 6.8, recombinant mutant T57V) [Koppisch 2003]; 70 s-1 for malonyl-CoA (pH 6.8, recombinant mutant A197D) [Koppisch 2003]; 95 s-1 for malonyl-CoA (pH 6.8, recombinant mutant V98Q) [Koppisch 2003]; 100 s-1 for malonyl-CoA (pH 6.8, recombinant wild-type enzyme) [Koppisch 2003]
Specific activity in Streptomyces coelicolor: hexahistidine-tagged fusion protein [Szafranska 2002]; 780 µmol/min/mg (hexahistidine-tagged fusion protein, at pH 6.5 and 30°C) [Szafranska 2002]
Function in Streptomyces coelicolor: malfunction (the effect of overexpressing four different malonyl transacylases on fatty acid production is evaluated in an Escherichia coli fatty acid overproducing strain ML103(pXZ18). The strain carrying an acyl-ACP TE gene and a fabD gene from Escherichia coli, Streptomyces avermitilis MA-4680, or Streptomyces coelicolor A3 produce more free fatty acid than the control strain, whereas the strain carrying an acyl-ACP TE gene and a fabD gene from Clostridium acetobutylicum ATCC 824 produce similar quantity of free fatty acid as the control strain) [Zhang 2012]

References:
[Vagelos 1973] Vagelos, R.P. Acyl group transfer (acyl carrier protein) (1973), The Enzymes, 3rd Ed. (Boyer, P. D. , ed. ), 8, 155-199.
[Prescott 1972] Prescott, D.J.; Vagelos, P.R. Acyl carrier protein (1972), Adv. Enzymol. Relat. Areas Mol. Biol., 36, 269-311.
[Williamson 1966] Williamson, I.P.; Wakil, S.J. Studies on the mechanism of fatty acid synthesis. XVII. Preparation and general properties of acetyl coenzyme A and malonyl coenzyme A-acyl carrier protein transacylases (1966), J. Biol. Chem., 241, 2326-2332.
[Alberts 1969] Alberts, A.W.; Majerus, P.W.; Vagelos, P.R. Malonyl-CoA acyl carrier protein transacylase (1969), Methods Enzymol., 14, 53-56.
[Joshi 1972] Joshi, V.C. Mechanism of malonyl-coenzyme A-acyl carrier protein transacylase (1972), Biochem. J., 128, 43P-44P.
[Ruch 1973a] Ruch, F.E.; Vagelos, P.R. The isolation and general properties of Escherichia coli malonyl coenzyme A-acyl carrier protein transacylase (1973), J. Biol. Chem., 248, 8086-8094.
[Ruch 1973b] Ruch, F.E.; Vagelos, P.R. Characterization of a malonyl-enzyme intermediate and identification of the malonyl binding site in malonyl coenzyme A-acyl carrier protein transacylase of Escherichia coli (1973), J. Biol. Chem., 248, 8095-8106.
[Verwoert 1992] Verwoert, I.I.G.S.; Verbree, E.C.; VanDerLinden, K.H.; Nijkamp, H.J.J.; Stuitje, A.R. Cloning, nucleotide sequence, and expression of the Escherichia coli fabD gene, encoding malonyl coenzyme A-acyl carrier protein transacylase (1992), J. Bacteriol., 174, 2851-2857.
[Magnuson 1992] Magnuson, K.; Oh, W.; Larson, T.J.; Cronan, J.E. Cloning and nucleotide sequence of the fabD gene encoding malonyl coenzyme A-acyl carrier protein transacylase of Escherichia coli (1992), FEBS Lett., 299, 262-266.
[Guerra 1986] Guerra, D.J.; Ohlrogge, J.B. Partial purification and characterization of two forms of malonyl-coenzyme A:acyl carrier protein transacylase from soybean leaf tissue (1986), Arch. Biochem. Biophys., 246, 274-285.
[Szafranska 2002] Szafranska, A.E.; Hitchman, T.S.; Cox, R.J.; Crosby, J.; Simpson, T.J. Kinetic and mechanistic analysis of the malonyl CoA:ACP transacylase from Streptomyces coelicolor indicates a single catalytically competent serine nucleophile at the active site (2002), Biochemistry, 41, 1421-1427.
[Dreier 2001] Dreier, J.; Li, Q.; Khosla, C. Malonyl-CoA:ACP transacylase from Streptomyces coelicolor has two alternative catalytically active nucleophiles (2001), Biochemistry, 40, 12407-12411.
[Taguchi 1999] Taguchi, K.; Aoyagi, Y.; Matsusaki, H.; Fukui, T.; Doi, Y. Over-expression of 3-ketoacyl-ACP synthase III or malonyl-CoA-ACP transacylase gene induces monomer supply for polyhydroxybutyrate production in Escherichia coli HB101 (1999), Biotechnol. Lett., 21, 579-584.
[Kutchma 1999] Kutchma, A.J.; Hoang, T.T.; Schweizer, H.P. Characterization of a Pseudomonas aeruginosa fatty acid biosynthetic gene cluster: purification of acyl carrier protein (ACP) and malonyl-coenzyme A:ACP transacylase (FabD) (1999), J. Bacteriol., 181, 5498-5504.
[Serre 1995] Serre, L.; Verbree, E.C.; Dauter, Z.; Stuitje, A.R.; Derewenda, Z.S. The Escherichia coli malonyl-CoA:acyl carrier protein transacylase at 1.5-.ANG. resolution (1995), J. Biol. Chem., 270, 12961-12964.
[Verwoert 1994] Verwoert, II; Verhagen, E.F.; van der Linden, K.H.; Verbree, E.C.; Nijkamp, H.J.; Stuitje, A.R. Molecular characterization of an Escherichia coli mutant with a temperature-sensitive malonyl coenzyme A-acyl carrier protein transacylase (1994), FEBS Lett., 348, 311-316.
[Koppisch 2003] Koppisch, A.T.; Khosla, C. Structure-based mutagenesis of the malonyl-CoA:acyl carrier protein transacylase from Streptomyces coelicolor (2003), Biochemistry, 42, 11057-11064.
[Kumar 2003] Kumar, P.; Koppisch, A.T.; Cane, D.E.; Khosla, C. Enhancing the modularity of the modular polyketide synthases: transacylation in modular polyketide synthases catalyzed by malonyl-CoA:ACP transacylase (2003), J. Am. Chem. Soc., 125, 14307-14312.
[Keatinge-Clay 2003] Keatinge-Clay, A.T.; Shelat, A.A.; Savage, D.F.; Tsai, S.C.; Miercke, L.J.; O'Connell, J.D., 3rd; Khosla, C.; Stroud, R.M. Catalysis, specificity, and ACP docking site of Streptomyces coelicolor malonyl-CoA:ACP transacylase (2003), Structure, 11, 147-154.
[Oefner 2006] Oefner, C.; Schulz, H.; DArcy, A.; Dale, G.E. Mapping the active site of Escherichia coli malonyl-CoA-acyl carrier protein transacylase (FabD) by protein crystallography (2006), Acta Crystallogr. Sect. D, D62, 613-618.
[Arthur 2006] Arthur, C.J.; Szafranska, A.E.; Long, J.; Mills, J.; Cox, R.J.; Findlow, S.C.; Simpson, T.J.; Crump, M.P.; Crosby, J. The malonyl transferase activity of type II polyketide synthase acyl carrier proteins (2006), Chem. Biol., 13, 587-596.
[Arthur 2009] Arthur, C.J.; Williams, C.; Pottage, K.; Ploskon, E.; Findlow, S.C.; Burston, S.G.; Simpson, T.J.; Crump, M.P.; Crosby, J. Structure and malonyl CoA-ACP transacylase binding of Streptomyces coelicolor fatty acid synthase acyl carrier protein (2009), ACS Chem. Biol., 4, 625-636.
[Misra 2009] Misra, A.; Surolia, N.; Surolia, A Catalysis and mechanism of malonyl transferase activity in type II fatty acid biosynthesis acyl carrier proteins (2009), Mol. Biosyst., 5, 651-659.
[Zhang 2012] Zhang, X.; Agrawal, A.; San, K.Y. Improving fatty acid production in Escherichia coli through the overexpression of malonyl coA-acyl carrier protein transacylase (2012), Biotechnol. Prog., 28, 60-65.
[Marcella 2017] Marcella, A.M.; Barb, A.W. The R117A variant of the Escherichia coli transacylase FabD synthesizes novel acyl-(acyl carrier proteins) (2017), Appl. Microbiol. Biotechnol., 101, 8431-8441 .
[Marcella 2018] Marcella, A.M.; Barb, A.W. Acyl-coenzyme A (holo-acyl carrier protein) transacylase enzymes as templates for engineering (2018), Appl. Microbiol. Biotechnol., 102, 6333-6341 .